Reaction class: C2y-C8x:C2y-*:C2x+C5x-C8x+C8y; C5x-C8y:*-*:C2y+N1x+O5x-C8x+N5x+O1a; C5x-C8y:*-*:C2y+N1x+O5x-C8y+N5x+O1a; N1x-N5x:*-*:C5x+C5x-C8y+C8y
KEGG reaction class RC01928 (atom-type changes at the reaction centre, the different atoms and the matched atoms)

Substrate-product pairs
  2,3,6-Trihydroxypyridine / Blue pigment

Reactions
  2 2,3,6-Trihydroxypyridine + 2 Oxygen <=> Blue pigment + 2 Hydrogen peroxide (R07948)

Pathways
  Nicotinate and nicotinamide metabolism (rn00760)
  Microbial metabolism in diverse environments (rn01120)
